Reaction: S-adenosyl-L-methionine:3-methoxy-4',5-dihydroxy-trans-stilbene 5-O-methyltransferase
KEGG reaction R09871

[Equation]
S-Adenosyl-L-methionine + 3-Methoxy-4',5-dihydroxy-trans-stilbene <=> S-Adenosyl-L-homocysteine + Pterostilbene

[Compounds]
  S-Adenosyl-L-methionine (C00019, C15H22N6O5S)
  S-Adenosyl-L-homocysteine (C00021, C14H20N6O5S)
  Pterostilbene (C10287, C16H16O3)
  3-Methoxy-4',5-dihydroxy-trans-stilbene (C20154, C15H14O3)

[Substrate-product pairs]
  S-Adenosyl-L-methionine / S-Adenosyl-L-homocysteine (RC00003)
  Pterostilbene / 3-Methoxy-4',5-dihydroxy-trans-stilbene (RC00392)

[Enzymes]
  trans-resveratrol di-O-methyltransferase (EC 2.1.1.240)

[Comment]
  the second step of two-step reaction (see R09872, R09870+R09871)

[Cross-references]
  RHEA: 32110
